mntR regulon
Escherichia coli K-12 MG1655, CoryneRegNet 7

Regulator gene: b0817, DNA-binding transcriptional dual regulator MntR

Activated targets (1):
- mntP (b1821), Mn(2(+)) exporter: site GAATTTAGCCAAAGCTATGTTT and AGACATAGCTTAGGCTATATTA, experimental (RegulonDB)

Repressed targets (2):
- mntH (b2392), Mn(2(+)):H(+) symporter: site AAACATAGCCTTTGCTATGTTT, experimental (RegulonDB)
- dps (b0812), DNA protection during starvation protein: site AAGTATAGCACCGGCTATGTGT, experimental (RegulonDB)
